Left side:
- prostaglandin E1 [prostaglandin E1(1−)] (outside): CHEBI:57397; formula C20H33O5, charge -1; SMILES CCCCC[C@H](O)/C=C/[C@H]1[C@H](O)CC(=O)[C@@H]1CCCCCCC(=O)[O-]
Right side:
- prostaglandin E1 [prostaglandin E1(1−)] (inside): CHEBI:57397; formula C20H33O5, charge -1; SMILES CCCCC[C@H](O)/C=C/[C@H]1[C@H](O)CC(=O)[C@@H]1CCCCCCC(=O)[O-]
Reaction SMILES (left to right): CCCCC[C@H](O)/C=C/[C@H]1[C@H](O)CC(=O)[C@@H]1CCCCCCC(=O)[O-]>>CCCCC[C@H](O)/C=C/[C@H]1[C@H](O)CC(=O)[C@@H]1CCCCCCC(=O)[O-]
Status: approved, transport across a membrane, chemically balanced.

Enzymes curated in Swiss-Prot (5 proteins, 4 organisms):
- Homo sapiens (Human): SLCO3A1, Solute carrier organic anion transporter family member 3A1 (Q9UIG8; physiological direction left-to-right; experimental; PMID:14631946, PMID:16971491)
- Rattus norvegicus (Rat): Slco3a1, Solute carrier organic anion transporter family member 3A1 (Q99N02; physiological direction left-to-right; experimental; PMID:14631946); Slco2b1, Solute carrier organic anion transporter family member 2B1 (Q9JHI3; curator inference; PMID:10973807)
- Bos taurus (Bovine): SLCO3A1, Solute carrier organic anion transporter family member 3A1 (Q8HYW2; physiological direction left-to-right; by similarity)
- Mus musculus (Mouse): Slco3a1, Solute carrier organic anion transporter family member 3A1 (Q8R3L5; physiological direction left-to-right; by similarity)

Literature: PMID:16971491, PMID:8787677

These participants make up RHEA:50980: prostaglandin E1(out) = prostaglandin E1(in)
Cross-references: Reactome R-HSA-879528.3
